RHEA:54116: pseudolaratriene synthase

Enzyme classification: EC 4.2.3.180, pseudolaratriene synthase
Equation: (2E,6E,10E)-geranylgeranyl diphosphate = pseudolaratriene + diphosphate
Left side:
- (2E,6E,10E)-geranylgeranyl diphosphate [2-trans,6-trans,10-trans-geranylgeranyl diphosphate(3−)]: CHEBI:58756; formula C20H33O7P2, charge -3; SMILES CC(C)=CCC/C(C)=C/CC/C(C)=C/CC/C(C)=C/COP(=O)([O-])OP(=O)([O-])[O-]
Right side:
- pseudolaratriene: CHEBI:138050; formula C20H32, charge 0; SMILES CC(C)=CC/C=C(/C)[C@@H]1CC[C@@]2(C)CC=C(C)CC[C@H]12
- diphosphate [diphosphate(3−)]: CHEBI:33019; formula HO7P2, charge -3; SMILES O=P([O-])([O-])OP(=O)([O-])O
Reaction SMILES (left to right): CC(C)=CCC/C(C)=C/CC/C(C)=C/CC/C(C)=C/COP(=O)([O-])OP(=O)([O-])[O-]>>[H][C@]12CCC(C)=CC[C@]1(C)CC[C@@]2([H])/C(C)=C\CC=C(C)C.O=P([O-])([O-])OP(=O)([O-])O
Status: approved, chemically balanced.
Cross-references: MetaCyc RXN-18885; KEGG R11845

Enzymes curated in Swiss-Prot (1 proteins, 1 organisms):
- Pseudolarix amabilis (Golden larch) (Pseudolarix kaempferi): TPS8, Pseudolaratriene synthase, chloroplastic (A0A1L6Z3A0; physiological direction left-to-right; experimental; PMID:28096378)

Literature: PMID:28096378
